protein N-glycosylation processing phase (endoplasmic reticulum, yeast)

Organism: Arabidopsis thaliana
Source: AraCyc PMN 17

Identifier: PWY-7918
Pathway class: Protein Glycosylation
Linked pathways: Glc3Man9GlcNAc2-[protein] -> protein N-glycosylation initial phase (eukaryotic)

Reaction steps:
1. Glc3Man9GlcNAc2-[protein] + H2O => Glc2Man9GlcNAc2-[protein] + β-D-glucopyranose (EC 3.2.1.106; 3.2.1.106-RXN)
   enzyme: mannosyl-oligosaccharide glucosidase, encoded by AT1G24320
   enzyme: alpha-glucosidase, encoded by AT1G67490
2. Glc2Man9GlcNAc2-[protein] + H2O => GlcMan9GlcNAc2-[protein] + α-D-glucopyranose (EC 3.2.1.207; RXN-18907)
   enzyme: mannosyl-oligosaccharide alpha-1,3-glucosidase, encoded by AT5G63840
3. GlcMan9GlcNAc2-[protein] + H2O => Man9GlcNAc2-[protein]  (isomer 9A1,2,3B1,2,3) + α-D-glucopyranose (EC 3.2.1.207; RXN-18908)
   enzyme: mannosyl-oligosaccharide alpha-1,3-glucosidase, encoded by AT5G63840
4. Man9GlcNAc2-[protein]  (isomer 9A1,2,3B1,2,3) + H2O => Man8GlcNAc2-[protein] (isomer 8A1,2,3B1,3) + β-D-mannopyranose (EC 3.2.1.209; RXN-18909)
   enzyme: endoplasmic reticulum Man9GlcNAc2 1,2-alpha-mannosidase, encoded by AT1G27520, AT5G43710

Genes (5): AT1G24320, GCS1, RSW3, AT1G27520, AT5G43710
